MNXR185784: reaction in the MetaNetX namespace

Reaction: episterol + 2 FERROCYTOCHROME-B5 + O2 = 5-dehydroepisterol + 2 FERRICYTOCHROME-B5 + 2 H2O
Not balanced or not checked.
Compounds:
- episterol (MNXM1370094; chebi:23929), C28H46O, charge 0, SMILES C=C(CC[C@@H](C)[C@H]1CC[C@H]2C3=CC[C@H]4C[C@@H](O)CC[C@]4(C)[C@H]3CC[C@]12C)C(C)C
- FERROCYTOCHROME-B5 (MNXM726613; seedM:cpd27031), C34H30FeN4O4*, charge -2, SMILES [*][Fe-2]123N4C5=CC6=C(C=C)C(C)=C(C=C7C(C)=C(CCC(=O)[O-])C(=[N+]71)[CH+]C1=C(CCC(=O)[O-])C(C)=C(C=C4C(C=C)=C5C)N12)N63
- O2 (MNXM735438; chebi:15379), O2, charge 0, SMILES O=O
- 5-dehydroepisterol (MNXM1370323; chebi:52972), C28H44O, charge 0, SMILES C=C(CC[C@@H](C)[C@H]1CC[C@H]2C3=CC=C4C[C@@H](O)CC[C@]4(C)[C@H]3CC[C@]12C)C(C)C
- FERRICYTOCHROME-B5 (MNXM726595; seedM:cpd27029), C34H30FeN4O4*, charge -1, SMILES [*][Fe-]123N4C5=CC6=C(C=C)C(C)=C(C=C7C(C)=C(CCC(=O)[O-])C(=[N+]71)[CH+]C1=C(CCC(=O)[O-])C(C)=C(C=C4C(C=C)=C5C)N12)N63
- H2O (WATER; mnx:WATER), H2O, charge 0, SMILES [H]O[H]

The same reaction in each source database:
- ModelSEED rxn44536: O2 + 2 H+ + Episterol + 2 FERROCYTOCHROME-B5 = 2 H2O + 5-Dehydroepisterol + 2 FERRICYTOCHROME-B5
